RHEA:53288: 3-dehydro-scyllo-inosose + H2O = 5-dehydro-L-gluconate + H(+)

Left side:
- 3-dehydro-scyllo-inosose: CHEBI:137015; formula C6H8O6, charge 0; SMILES O=C1[C@H](O)C(=O)[C@H](O)[C@@H](O)[C@@H]1O
- H2O [water]: CHEBI:15377; formula H2O, charge 0; SMILES O
Right side:
- 5-dehydro-L-gluconate: CHEBI:137108; formula C6H9O7, charge -1; SMILES O=C([O-])[C@@H](O)[C@H](O)[C@@H](O)C(=O)CO
- H(+) [hydron]: CHEBI:15378; formula H, charge 1; SMILES [H+]
Reaction SMILES (left to right): O=C1[C@H](O)C(=O)[C@H](O)[C@@H](O)[C@@H]1O.[H]O[H]>>O=C([O-])[C@@H](O)[C@H](O)[C@@H](O)C(=O)CO.[H+]
Status: approved, chemically balanced.
Cross-references: MetaCyc RXN-14359

Enzymes curated in Swiss-Prot (1 proteins, 1 organisms):
- Thermotoga maritima (strain ATCC 43589 / DSM 3109 / JCM 10099 / NBRC 100826 / MSB8): iolN, 3-dehydro-scyllo-inosose hydrolase (Q9WYP4; experimental; PMID:23441918)

Literature: PMID:23441918
